# Casein kinase 2 (CK2) family
Organism: Homo sapiens
Source: scConnect, family

Members (3):
- CSNK2A1, CSNK2A2, CSNK2B